Pathway figure: Notch signaling in female cancers: a multifaceted node to overcome drug resistance
Paper: Notch signaling in female cancers: a multifaceted node to overcome drug resistance. Maria V. Giuli, et al. Cancer Drug Resist. 2021;4(4):805-836. PMC8992449, F2

Caption: The canonical Notch signaling pathway. In the signal-receiving cell, the Notch receptor precursor is cleaved (S1) by Furin-like convertase in the Golgi compartment, thereby producing Notch extracellular domain (NECD) and Notch transmembrane region (NTM). Upon ligand binding (DLL/JAGGED) expressed on signal-sending cell, NTM is cleaved (S2) by ADAM, resulting in Notch extracellular truncated intermediate (NEXT) exposition to γ-secretase complex cleavage (S3). S3 cleavage allows the release of Notch intracellular domain (NICD), which translocates to the nucleus and interacts with transcriptional regulators (MAML and CSL) to activate the Notch target genes (ON).
